Protein phosphatase 1 regulatory subunit 3C (gene PPP1R3C, UniProt Q0VCR4, BMDBP01322)

Organism: Bos taurus
Type: enzyme
Specific function: Acts as a glycogen-targeting subunit for PP1 and regulates its activity. Activates glycogen synthase, reduces glycogen phosphorylase activity and limits glycogen breakdown. Dramatically increases basal and insulin-stimulated glycogen synthesis upon overexpression in a variety of cell types (By similarity).

Associated metabolites:
Glycogen